Gut dysbiosis and immune modulation
Immunomodulatory role of gut microbial metabolites: mechanistic insights and therapeutic frontiers. Li Zeng, et al. Front Microbiol. 2025;16(NA). PMC12484209, F5

Gut dysbiosis and immune modulation. Under symbiosis, a diverse and balanced microbiota maintains barrier integrity and generates key metabolites that regulate immune pathways through receptors such as GPR41/43, FXR/TGR5, and AhR, thereby sustaining mucosal and systemic tolerance. Dysbiosis, often triggered by antibiotics, dietary restriction, or immunosuppressants, reduces diversity, depletes butyrate producers, and enriches Proteobacteria. This shift lowers protective metabolites while increasing uremic toxins, leading to barrier disruption and microbial product translocation. Antigen-presenting cell activation and immune checkpoint upregulation (PD-1, CTLA-4, and TIGIT) drive T-cell dysfunction and chronic inflammation, processes linked to impaired tolerance and adverse outcomes in transplantation
